bisphenol A (part 37 of 39)
Homo sapiens, Comparative Toxicogenomics Database, MeSH C006780

- CNR1 protein affects the reaction [bisphenol A results in increased neutral lipid biosynthetic process], in Hepatocytes, Cell Line, Transformed (PMID 27014939)
- N-piperidinyl-(8-chloro-1-(2,4-dichlorophenyl)-1,4,5,6-tetrahydrobenzo(6,7)cyclohepta(1,2-c)pyrazole-3-carboxamide) inhibits the reaction [bisphenol A results in increased neutral lipid biosynthetic process], in Hepatocytes, Cell Line, Transformed (PMID 27014939)
- bisphenol A results in increased nitric oxide biosynthetic process, in Cervix Uteri, Cell Line (PMID 18246544)
- bisphenol A results in increased nitric oxide biosynthetic process, in Endometrium, Stromal Cells, Cells, Cultured (PMID 29964091)
- Phytochemicals inhibits the reaction [bisphenol A results in increased nitric oxide biosynthetic process], in Cervix Uteri, Cell Line (PMID 18246544)
- 2-aminoethoxydiphenylborane inhibits the reaction [[bisphenol A affects nitric oxide metabolic process] which results in increased abundance of Nitrogen Oxides], in Liver, Cell Line, Tumor (PMID 33408296)
- bisphenol A affects nitric oxide metabolic process, in Liver, Cell Line, Tumor (PMID 33408296)
- bisphenol A affects nitric oxide metabolic process, in Neutrophils (PMID 30112920)
- bisphenol A affects nitric oxide metabolic process, in Podocytes, Cell Line, Transformed (PMID 33024228)
- bisphenol A affects nitric oxide metabolic process, in Hep G2 Cells (PMID 36336871)
- bisphenol A affects nitric oxide metabolic process, in HaCaT Cells (PMID 36336871)
- [bisphenol A affects nitric oxide metabolic process] which results in decreased abundance of Nitric Oxide, in Podocytes, Cell Line, Transformed (PMID 33024228)
- [bisphenol A affects nitric oxide metabolic process] which results in increased abundance of Nitric Oxide, in Neutrophils (PMID 30112920)
- [bisphenol A affects nitric oxide metabolic process] which results in increased abundance of Nitrogen Oxides, in Liver, Cell Line, Tumor (PMID 33408296)
- [bisphenol A affects nitric oxide metabolic process] which results in increased abundance of Nitrogen Oxides, in Hep G2 Cells (PMID 36336871)
- [bisphenol A affects nitric oxide metabolic process] which results in increased abundance of Nitrogen Oxides, in HaCaT Cells (PMID 36336871)
- bisphenol A inhibits the reaction [[Lipopolysaccharides affects nitric oxide metabolic process] which results in increased abundance of Nitric Oxide], in Neutrophils (PMID 30112920)
- bisphenol A results in decreased oocyte maturation, in Oocytes (PMID 38736411)
- [Gonadotropins, Equine co-treated with Chorionic Gonadotropin co-treated with bisphenol A] results in increased ovarian follicle atresia, in Ovary (PMID 28648634)
- bisphenol A results in decreased penile erection, in Penis (PMID 20467048)
- bisphenol A results in decreased penile erection, in Testis (PMID 19906654)
- [bisphenol A co-treated with Dibutyl Phthalate] results in decreased phagocytosis, in Macrophages, Cell Line, Tumor (PMID 26133781)
- [bisphenol A co-treated with Diethylhexyl Phthalate] results in decreased phagocytosis, in Macrophages, Cell Line, Tumor (PMID 26133781)
- [bisphenol A co-treated with mono-(2-ethylhexyl)phthalate co-treated with mono-benzyl phthalate co-treated with monobutyl phthalate] results in decreased phagocytosis, in Monocytes, Cell Line (PMID 30398665)
- bisphenol A results in decreased phagocytosis, in Macrophages, Cell Line, Tumor (PMID 26133781)
- bisphenol A affects phosphatidylcholine metabolic process, in Mesenchymal Stem Cells, Cells, Cultured, Adipocytes (PMID 38048832)
- [bisphenol A affects phosphatidylcholine metabolic process] which results in increased export of Lysophosphatidylcholines, in Mesenchymal Stem Cells, Cells, Cultured, Adipocytes, Extracellular Fluid (PMID 38048832)
- [bisphenol A affects phosphatidylcholine metabolic process] which results in increased export of Phosphatidylcholines, in Mesenchymal Stem Cells, Cells, Cultured, Adipocytes (PMID 38048832)
- 1,2-bis(2-aminophenoxy)ethane N,N,N',N'-tetraacetic acid acetoxymethyl ester inhibits the reaction [bisphenol A results in increased positive regulation of apoptotic process], in Granulosa Cells (PMID 33039870)
- 4-(6-bromo-1,3-benzodioxol-5-yl)-3a,4,5,9b-3H-cyclopenta(c)quinoline inhibits the reaction [bisphenol A results in increased positive regulation of apoptotic process], in Granulosa Cells (PMID 33039870)
- Acetylcysteine inhibits the reaction [bisphenol A results in increased positive regulation of apoptotic process], in Granulosa Cells (PMID 33039870)
- bisphenol A inhibits the reaction [Doxorubicin results in increased positive regulation of apoptotic process], in HT29 Cells (PMID 26320837)
- bisphenol A results in increased positive regulation of apoptotic process, in Kidney Tubules, Proximal, Epithelial Cells, Cell Line (PMID 29214717)
- bisphenol A results in increased positive regulation of apoptotic process, in HCT116 Cells (PMID 30036487)
- bisphenol A results in increased positive regulation of apoptotic process, in Retinal Pigment Epithelium, Cell Line (PMID 34664771)
- bisphenol A results in increased positive regulation of apoptotic process, in Granulosa Cells (PMID 33039870)
- bisphenol A results in increased positive regulation of apoptotic process, in Stromal Cells (PMID 35940389)
- bisphenol A results in increased positive regulation of apoptotic process, in Bone Marrow, Epithelial Cells, Cell Line, Tumor (PMID 38006930)
- bisphenol A results in increased positive regulation of apoptotic process, in Prostate, Epithelium, Cell Line, Transformed (PMID 38134982)
- pyrazolanthrone inhibits the reaction [bisphenol A results in increased positive regulation of apoptotic process], in Granulosa Cells (PMID 33039870)
- selonsertib inhibits the reaction [bisphenol A results in increased positive regulation of apoptotic process], in Granulosa Cells (PMID 33039870)
- bisphenol A results in increased positive regulation of ATP biosynthetic process, in MCF-7 Cells (PMID 35597549)
- PPARGC1A protein promotes the reaction [bisphenol A results in increased positive regulation of ATP biosynthetic process], in MCF-7 Cells (PMID 35597549)
- bisphenol A results in increased positive regulation of autophagosome assembly, in Bone Marrow, Epithelial Cells, Cell Line, Tumor (PMID 38006930)
- [[bisphenol A results in increased degradation of FTH1 protein] which results in increased positive regulation of autophagy] which results in increased positive regulation of ferroptosis, in Placenta, Chorionic Villi, Extravillous Trophoblasts, Cell Line (PMID 38103660)
- bisphenol A results in increased positive regulation of autophagy, in Bone Marrow, Epithelial Cells, Cell Line, Tumor (PMID 38006930)
- bisphenol A results in increased positive regulation of BMP signaling pathway, in Mammary Glands, Human, Epithelial Cells, Stem Cells, Cell Line (PMID 27740625)
- bisphenol A results in increased positive regulation of canonical Wnt signaling pathway, in Ovary, Cell Line, Tumor (PMID 29718440)
- bisphenol A analog results in increased positive regulation of cell cycle phase transition, in Placenta, Trophoblasts, Cell Line, Tumor (PMID 35041905)
- bisphenol A results in increased positive regulation of cell cycle phase transition, in Placenta, Trophoblasts, Cell Line, Tumor (PMID 35041905)
- Acetylcysteine inhibits the reaction [bisphenol A results in increased positive regulation of cell death], in Precursor Cells, B-Lymphoid, Cell Line, Tumor (PMID 32023790)
- bisphenol A results in increased positive regulation of cell death, in Colon, Intestinal Mucosa, Epithelial Cells, Cell Line (PMID 25534675)
- bisphenol A results in increased positive regulation of cell death, in Hep G2 Cells (PMID 26196221)
- bisphenol A results in increased positive regulation of cell death, in HEK293 Cells (PMID 26196221)
- bisphenol A results in increased positive regulation of cell death, in Hepatocytes, Cell Line, Tumor (PMID 27491884)
- bisphenol A results in increased positive regulation of cell death, in Placenta, Cell Line, Tumor (PMID 27825933)
- bisphenol A results in increased positive regulation of cell death, in Endometrium (PMID 34831106)
- bisphenol A results in increased positive regulation of cell death, in Precursor Cells, B-Lymphoid, Cell Line, Tumor (PMID 32023790)
- CYP2E1 protein promotes the reaction [bisphenol A results in increased positive regulation of cell death], in Hepatocytes, Cell Line, Tumor (PMID 27491884)
- GSTM1 protein promotes the reaction [bisphenol A results in increased positive regulation of cell death], in Hepatocytes, Cell Line, Tumor (PMID 27491884)
- SULT1E1 protein inhibits the reaction [bisphenol A results in increased positive regulation of cell death], in Hepatocytes, Cell Line, Tumor (PMID 27491884)
- SULT2A1 protein promotes the reaction [bisphenol A results in increased positive regulation of cell death], in Hepatocytes, Cell Line, Tumor (PMID 27491884)
- 1,3-bis(4-hydroxyphenyl)-4-methyl-5-(4-(2-piperidinylethoxy)phenol)-1H-pyrazole inhibits the reaction [bisphenol A results in increased positive regulation of cell migration], in Ovary, Cell Line, Tumor (PMID 33683587)
- 3,3'-diindolylmethane inhibits the reaction [bisphenol A results in increased positive regulation of cell migration], in MCF-7 Cells (PMID 28844962)
- [bisphenol A results in increased expression of ITGB1 protein] which results in increased positive regulation of cell migration, in Colon, Intestinal Mucosa, Epithelial Cells, Cell Line (PMID 25534675)
- bisphenol A results in increased positive regulation of cell migration, in Colon, Intestinal Mucosa, Epithelial Cells, Cell Line (PMID 25534675)
- bisphenol A results in increased positive regulation of cell migration, in Ovary, Cell Line, Tumor (PMID 25690688, 29718440, 33683587)
- bisphenol A results in increased positive regulation of cell migration, in Endometrium, Epithelial Cells, Cell Line, Tumor (PMID 26546977)
- bisphenol A results in increased positive regulation of cell migration, in MCF-7 Cells (PMID 28844962, 35597549)
- bisphenol A results in increased positive regulation of cell migration, in Neural Stem Cells, Cell Line, Tumor (PMID 27366082)
- bisphenol A results in increased positive regulation of cell migration, in Breast, Cell Line, Tumor (PMID 31143956)
- bisphenol A results in increased positive regulation of cell migration, in HCT116 Cells (PMID 36232920)
- bisphenol A results in increased positive regulation of cell migration, in Uterus, Cervix Uteri, Cell Line, Tumor (PMID 38555994)
- bisphenol A results in increased positive regulation of cell migration, in Intestine, Large, Cell Line, Tumor (PMID 38828452)
- bisphenol A results in increased positive regulation of cell migration, in MDA-MB-231 Cells (PMID 37308018)
- bisphenol A results in increased positive regulation of cell migration, in Breast, MCF-7 Cells (PMID 40132786)
- bisphenol A results in increased positive regulation of cell migration, in HCT116 Cells, Colon, Rectum (PMID 39809339)
- CERS6 protein promotes the reaction [bisphenol A results in increased positive regulation of cell migration], in HCT116 Cells (PMID 39809339)
- ESR1 protein promotes the reaction [bisphenol A results in increased positive regulation of cell migration], in Neural Stem Cells, Cell Line, Tumor (PMID 27366082)
- ESR2 protein promotes the reaction [bisphenol A results in increased positive regulation of cell migration], in Colon, Intestinal Mucosa, Epithelial Cells, Cell Line (PMID 25534675)
- Fulvestrant inhibits the reaction [bisphenol A results in increased positive regulation of cell migration], in Colon, Intestinal Mucosa, Epithelial Cells, Cell Line (PMID 25534675)
- Fulvestrant inhibits the reaction [bisphenol A results in increased positive regulation of cell migration], in Ovary, Cell Line, Tumor (PMID 25690688)
- Fulvestrant inhibits the reaction [bisphenol A results in increased positive regulation of cell migration], in Endometrium, Epithelial Cells, Cell Line, Tumor (PMID 26546977)
- Fulvestrant inhibits the reaction [bisphenol A results in increased positive regulation of cell migration], in MCF-7 Cells (PMID 28844962, 35597549)
- Fulvestrant inhibits the reaction [bisphenol A results in increased positive regulation of cell migration], in Neural Stem Cells, Cell Line, Tumor (PMID 27366082)
- GOLPH3 protein promotes the reaction [bisphenol A results in increased positive regulation of cell migration], in Intestine, Large, Cell Line, Tumor (PMID 38828452)
- KRT14 protein inhibits the reaction [bisphenol A results in increased positive regulation of cell migration], in Breast, MCF-7 Cells (PMID 40132786)
- N-(2-cyclohexyloxy-4-nitrophenyl)methanesulfonamide inhibits the reaction [bisphenol A results in increased positive regulation of cell migration], in Endometrium, Epithelial Cells, Cell Line, Tumor (PMID 26546977)
- plerixafor inhibits the reaction [bisphenol A results in increased positive regulation of cell migration], in MCF-7 Cells (PMID 28844962)
- PPARGC1A protein promotes the reaction [bisphenol A results in increased positive regulation of cell migration], in MCF-7 Cells (PMID 35597549)
- thermozymocidin inhibits the reaction [bisphenol A results in increased positive regulation of cell migration], in HCT116 Cells, Colon, Rectum (PMID 39809339)
- U 0126 inhibits the reaction [bisphenol A results in increased positive regulation of cell migration], in Endometrium, Epithelial Cells, Cell Line, Tumor (PMID 26546977)
- Wortmannin inhibits the reaction [bisphenol A results in increased positive regulation of cell migration], in MDA-MB-231 Cells (PMID 37308018)
- 1,3-bis(4-hydroxyphenyl)-4-methyl-5-(4-(2-piperidinylethoxy)phenol)-1H-pyrazole inhibits the reaction [bisphenol A results in increased positive regulation of cell population proliferation], in Ovary, Cell Line, Tumor (PMID 33683587)
- 2-(2-amino-3-methoxyphenyl)-4H-1-benzopyran-4-one inhibits the reaction [bisphenol A results in increased positive regulation of cell population proliferation], in Mammary Glands, Human, Epithelial Cells, Cell Line, Tumor (PMID 26363202)
- 3,3'-diindolylmethane inhibits the reaction [bisphenol A results in increased positive regulation of cell population proliferation], in MCF-7 Cells (PMID 28844962)
- 4-(2-phenyl-5,7-bis(trifluoromethyl)pyrazolo(1,5-a)pyrimidin-3-yl)phenol inhibits the reaction [bisphenol A results in increased positive regulation of cell population proliferation], in Adrenal Cortex, Cell Line, Tumor (PMID 29307715)
- [4-nonylphenol co-treated with bisphenol A] results in increased positive regulation of cell population proliferation, in MCF-7 Cells (PMID 29783106)
- [4-tert-octylphenol co-treated with 4-nonylphenol co-treated with bisphenol A] results in increased positive regulation of cell population proliferation, in MCF-7 Cells (PMID 29783106)
- [4-tert-octylphenol co-treated with bisphenol A] results in increased positive regulation of cell population proliferation, in MCF-7 Cells (PMID 29783106)
- bisphenol A affects positive regulation of cell population proliferation, in Ovary, Cell Line, Tumor (PMID 23810794)
- bisphenol A inhibits the reaction [BMP4 protein results in decreased positive regulation of cell population proliferation], in Mammary Glands, Human, Epithelial Cells, Stem Cells, Cell Line (PMID 27740625)
- bisphenol A inhibits the reaction [Lipopolysaccharides results in increased positive regulation of cell population proliferation], in Precursor Cells, B-Lymphoid, Cell Line, Tumor (PMID 32023790)
- bisphenol A inhibits the reaction [Vincristine results in decreased positive regulation of cell population proliferation], in MCF-7 Cells (PMID 35263089)
- bisphenol A results in decreased positive regulation of cell population proliferation, in Neural Stem Cells, Cell Line (PMID 27903287)
- bisphenol A results in increased positive regulation of cell population proliferation, in Mammary Glands, Human, Epithelial Cells, Cell Line (PMID 25933419)
- bisphenol A results in increased positive regulation of cell population proliferation, in MCF-7 Cells (PMID 25933419, 27514991, 28711546)
- bisphenol A results in increased positive regulation of cell population proliferation, in Mammary Glands, Human, Epithelial Cells, Cell Line, Tumor (PMID 26363202)
- bisphenol A results in increased positive regulation of cell population proliferation, in Endometrium, Cell Line, Tumor (PMID 28238728, 30022450)
- bisphenol A results in increased positive regulation of cell population proliferation, in Cell Line, Tumor (PMID 28591870)
- bisphenol A results in increased positive regulation of cell population proliferation, in Mammary Glands, Human, Cell Line, Tumor (PMID 28426875, 29330934, 32105160)
- bisphenol A results in increased positive regulation of cell population proliferation, in Osteoblasts, Cell Line, Transformed (PMID 27177772)
- bisphenol A results in increased positive regulation of cell population proliferation, in Neural Stem Cells, Cell Line, Tumor (PMID 27366082)
- bisphenol A results in increased positive regulation of cell population proliferation, in MCF-7 Cells, Spheroids, Cellular (PMID 27551335)
- bisphenol A results in increased positive regulation of cell population proliferation, in Keratinocytes, Cell Line, Tumor (PMID 30187510)
- bisphenol A results in increased positive regulation of cell population proliferation, in Adrenal Cortex, Cell Line, Tumor (PMID 29307715)
- bisphenol A results in increased positive regulation of cell population proliferation, in Breast, Cell Line, Tumor (PMID 31143956)
- bisphenol A results in increased positive regulation of cell population proliferation, in Ovary, Cell Line, Tumor (PMID 33683587)
- bisphenol A results in increased positive regulation of cell population proliferation, in Breast, Epithelial Cells, Cell Line (PMID 31681507)
- bisphenol A results in increased positive regulation of cell population proliferation, in Uterus, Cervix Uteri, Cell Line, Tumor (PMID 38555994)
- bisphenol A results in increased positive regulation of cell population proliferation, in Intestine, Large, Cell Line, Tumor (PMID 38828452)
- bisphenol A results in increased positive regulation of cell population proliferation, in Prostate, Fibroblasts, Epithelial Cells, Cell Line (PMID 34486460)
- bisphenol A results in increased positive regulation of cell population proliferation, in Embryo, Mammalian, Placenta, Chorionic Villi, Cell Line, Transformed (PMID 34270681)
- bisphenol A results in increased positive regulation of cell population proliferation, in Breast, MCF-7 Cells (PMID 40132786)
- bisphenol A results in increased positive regulation of cell population proliferation, in HCT116 Cells (PMID 39809339)
- CERS6 protein promotes the reaction [bisphenol A results in increased positive regulation of cell population proliferation], in HCT116 Cells (PMID 39809339)
- Cycloheximide inhibits the reaction [bisphenol A results in increased positive regulation of cell population proliferation], in Endometrium, Cell Line, Tumor (PMID 30022450)
- cyclopamine inhibits the reaction [bisphenol A results in increased positive regulation of cell population proliferation], in Adrenal Cortex, Cell Line, Tumor (PMID 29307715)
- DNMT1 protein promotes the reaction [bisphenol A results in increased positive regulation of cell population proliferation], in MCF-7 Cells (PMID 32105160)
- DNMT3A protein promotes the reaction [bisphenol A results in increased positive regulation of cell population proliferation], in MCF-7 Cells (PMID 32105160)
- EGF mRNA promotes the reaction [bisphenol A results in increased positive regulation of cell population proliferation], in Endometrium, Cell Line, Tumor (PMID 30022450)
- ESR1 protein promotes the reaction [bisphenol A results in increased positive regulation of cell population proliferation], in Neural Stem Cells, Cell Line, Tumor (PMID 27366082)
- ESR1 protein promotes the reaction [bisphenol A results in increased positive regulation of cell population proliferation], in MCF-7 Cells (PMID 32105160)
- ESRRG mRNA promotes the reaction [bisphenol A results in increased positive regulation of cell population proliferation], in Endometrium, Cell Line, Tumor (PMID 30022450)
- ESRRG protein promotes the reaction [bisphenol A results in increased positive regulation of cell population proliferation], in Mammary Glands, Human, Epithelial Cells, Cell Line, Tumor (PMID 26363202)
- [Estradiol co-treated with Estriol co-treated with 4-tert-octylphenol co-treated with bisphenol A] results in increased positive regulation of cell population proliferation, in MCF-7 Cells (PMID 29783106)
- [Estradiol co-treated with Estrone co-treated with Ethinyl Estradiol co-treated with Estriol co-treated with Diethylstilbestrol co-treated with Estradiol co-treated with 4-tert-octylphenol co-treated with 4-nonylphenol co-treated with bisphenol A] results in increased positive regulation of cell population proliferation, in MCF-7 Cells (PMID 29783106)
- [Estradiol co-treated with Ethinyl Estradiol co-treated with Estradiol co-treated with bisphenol A] results in increased positive regulation of cell population proliferation, in MCF-7 Cells (PMID 29783106)
- [Estrone co-treated with Diethylstilbestrol co-treated with Estradiol co-treated with bisphenol A] results in increased positive regulation of cell population proliferation, in MCF-7 Cells (PMID 29783106)
- [Estrone co-treated with Estriol co-treated with 4-nonylphenol co-treated with bisphenol A] results in increased positive regulation of cell population proliferation, in MCF-7 Cells (PMID 29783106)
- [Ethinyl Estradiol co-treated with Diethylstilbestrol co-treated with 4-tert-octylphenol co-treated with 4-nonylphenol co-treated with bisphenol A] results in increased positive regulation of cell population proliferation, in MCF-7 Cells (PMID 29783106)
- [Fulvestrant co-treated with Resveratrol] inhibits the reaction [bisphenol A affects positive regulation of cell population proliferation], in Ovary, Cell Line, Tumor (PMID 23810794)
- Fulvestrant inhibits the reaction [bisphenol A affects positive regulation of cell population proliferation], in Ovary, Cell Line, Tumor (PMID 23810794)
- Fulvestrant inhibits the reaction [bisphenol A results in increased positive regulation of cell population proliferation], in MCF-7 Cells (PMID 28844962)
- Fulvestrant inhibits the reaction [bisphenol A results in increased positive regulation of cell population proliferation], in Neural Stem Cells, Cell Line, Tumor (PMID 27366082)
- Fulvestrant inhibits the reaction [bisphenol A results in increased positive regulation of cell population proliferation], in Keratinocytes, Cell Line, Tumor (PMID 30187510)
- Gefitinib inhibits the reaction [bisphenol A results in increased positive regulation of cell population proliferation], in Endometrium, Cell Line, Tumor (PMID 30022450)
- GOLPH3 protein promotes the reaction [bisphenol A results in increased positive regulation of cell population proliferation], in Intestine, Large, Cell Line, Tumor (PMID 38828452)
- GW 583340 inhibits the reaction [bisphenol A results in increased positive regulation of cell population proliferation], in Mammary Glands, Human, Cell Line, Tumor (PMID 28426875)
- [GW 583340 results in decreased susceptibility to GW 583340] inhibits the reaction [bisphenol A results in increased positive regulation of cell population proliferation], in Mammary Glands, Human, Cell Line, Tumor (PMID 28426875)
- KRT14 protein inhibits the reaction [bisphenol A results in increased positive regulation of cell population proliferation], in Breast, MCF-7 Cells (PMID 40132786)
- Melatonin inhibits the reaction [bisphenol A results in increased positive regulation of cell population proliferation], in MCF-7 Cells, Spheroids, Cellular (PMID 27551335)
- Melatonin inhibits the reaction [bisphenol A results in increased positive regulation of cell population proliferation], in Mammary Glands, Human, Cell Line, Tumor (PMID 29330934)
- MIR107 mRNA promotes the reaction [bisphenol A results in increased positive regulation of cell population proliferation], in Endometrium, Cell Line, Tumor (PMID 28238728)
- MIR149 mRNA inhibits the reaction [bisphenol A results in increased positive regulation of cell population proliferation], in Endometrium, Cell Line, Tumor (PMID 28238728)
- MYC protein promotes the reaction [bisphenol A results in increased positive regulation of cell population proliferation], in Mammary Glands, Human, Epithelial Cells, Cell Line (PMID 25933419)
- NR1I2 protein promotes the reaction [bisphenol A results in increased positive regulation of cell population proliferation], in Osteoblasts, Cell Line, Transformed (PMID 27177772)
- oxalylglycine promotes the reaction [bisphenol A results in increased positive regulation of cell population proliferation], in MCF-7 Cells (PMID 32105160)
- Resveratrol inhibits the reaction [bisphenol A affects positive regulation of cell population proliferation], in Ovary, Cell Line, Tumor (PMID 23810794)
- Tamoxifen inhibits the reaction [bisphenol A results in increased positive regulation of cell population proliferation], in Embryo, Mammalian, Placenta, Chorionic Villi, Cell Line, Transformed (PMID 34270681)
- thermozymocidin inhibits the reaction [bisphenol A results in increased positive regulation of cell population proliferation], in HCT116 Cells (PMID 39809339)
- U 0126 inhibits the reaction [bisphenol A results in increased positive regulation of cell population proliferation], in Endometrium, Cell Line, Tumor (PMID 30022450)
- U 0126 inhibits the reaction [bisphenol A results in increased positive regulation of cell population proliferation], in Embryo, Mammalian, Placenta, Chorionic Villi, Cell Line, Transformed (PMID 34270681)
- bisphenol A results in increased positive regulation of cell size, in MCF-7 Cells (PMID 28244015)
- bisphenol A results in increased positive regulation of cell-substrate adhesion, in Endothelial Cells, Hybrid Cells (PMID 32559890)
- bisphenol A results in increased positive regulation of cell volume, in Embryonic Stem Cells, Myocytes, Cardiac (PMID 31830493)
- Verapamil inhibits the reaction [bisphenol A results in increased positive regulation of cell volume], in Embryonic Stem Cells, Myocytes, Cardiac (PMID 31830493)
- 1,3-bis(4-hydroxyphenyl)-4-methyl-5-(4-(2-piperidinylethoxy)phenol)-1H-pyrazole inhibits the reaction [bisphenol A analog results in increased positive regulation of centrosome duplication], in Prostate, Cell Line, Tumor (PMID 27998958)
- 1,3-bis(4-hydroxyphenyl)-4-methyl-5-(4-(2-piperidinylethoxy)phenol)-1H-pyrazole inhibits the reaction [bisphenol A results in increased positive regulation of centrosome duplication], in Prostate, Cell Line, Tumor (PMID 27998958)
- bisphenol A analog results in increased positive regulation of centrosome duplication, in Prostate, Cell Line, Tumor (PMID 27998958)
- bisphenol A results in increased positive regulation of centrosome duplication, in Prostate, Cell Line, Tumor (PMID 27998958)
- Fulvestrant inhibits the reaction [bisphenol A analog results in increased positive regulation of centrosome duplication], in Prostate, Cell Line, Tumor (PMID 27998958)
- Fulvestrant inhibits the reaction [bisphenol A results in increased positive regulation of centrosome duplication], in Prostate, Cell Line, Tumor (PMID 27998958)
- Tamoxifen inhibits the reaction [bisphenol A analog results in increased positive regulation of centrosome duplication], in Prostate, Cell Line, Tumor (PMID 27998958)
- Tamoxifen inhibits the reaction [bisphenol A results in increased positive regulation of centrosome duplication], in Prostate, Cell Line, Tumor (PMID 27998958)
- bisphenol A results in increased positive regulation of ceramide biosynthetic process, in HCT116 Cells (PMID 39809339)
- thermozymocidin inhibits the reaction [bisphenol A results in increased positive regulation of ceramide biosynthetic process], in HCT116 Cells (PMID 39809339)
- bisphenol A results in increased positive regulation of cholesterol import, in Caco-2 Cells (PMID 28057006)
- Ezetimibe inhibits the reaction [bisphenol A results in increased positive regulation of cholesterol import], in Caco-2 Cells (PMID 28057006)
- [NR1I2 protein results in increased susceptibility to bisphenol A] which results in increased positive regulation of collagen biosynthetic process, in Osteoblasts, Cell Line, Transformed (PMID 27177772)
- [bisphenol A co-treated with mono-(2-ethylhexyl)phthalate co-treated with mono-benzyl phthalate co-treated with monobutyl phthalate] results in increased positive regulation of cytokine production involved in inflammatory response, in Monocytes, Cell Line (PMID 30398665)
- bisphenol A promotes the reaction [Toluene 2,4-Diisocyanate results in increased positive regulation of cytokine production involved in inflammatory response], in Bronchi, Epithelial Cells, Cell Line (PMID 29846729)
- bisphenol A promotes the reaction [naringenin metabolite results in increased positive regulation of cytolysis], in HT29 Cells (PMID 36235125)
- bisphenol A results in increased positive regulation of cytolysis, in Placenta (PMID 35220427)
- bisphenol A results in increased positive regulation of cytolysis, in HT29 Cells (PMID 36235125)
